Ehbp1l1 mouse PMID:26833786
GO-CAM causal activity model. Organism: Mus musculus.
Gene products: Bin1, Ehbp1l1, Map4k2

Activities:
1. activity of Ehbp1l1 [PMID 26833786]
   is causally upstream of or within step 2 (regulation of protein localization) [PMID 26833786]

2. regulation of protein localization
   occurs in: apical cytoplasm [PMID 26833786]

3. activity of Ehbp1l1 [PMID 26833786]
   is causally upstream of or within microvillus organization [PMID 26833786]

4. activity of Ehbp1l1 [PMID 26833786]
   is causally upstream of or within intracellular transport [PMID 26833786]

5. protein binding, enabled by Ehbp1l1 [PMID 26833786]

6. protein binding, enabled by Map4k2 [PMID 26833786]

7. protein binding, enabled by Bin1 [PMID 26833786]